Supt4h1: innate immunity interactions
Curated in InnateDB. Organism: Mus musculus.

Complex of 291 interactors (physical association; G3bp1 rna, Mug1 rna, Sepsecs rna, Kif24 rna, Rtn3 rna, Tmem210 rna, Bpifb5 rna, Bcas1 rna, Mamld1 rna, 4933411K16Rik rna, Mfge8 rna, Tead3 rna, Cope rna, P4htm rna, Dnttip1 rna, Rab11fip2 rna, Dnajc10 rna, Src rna, Fbxo28 rna, Fstl4 rna, Mrpl15 rna, Zc3h10 rna, Mob3b rna, Mt4 rna, Bdkrb1 rna, Hmox1 rna, 6030452D12Rik rna, Ubr3 rna, Ikbke rna, Ctnna1 rna, Dcaf7 rna, Kndc1 rna, Camk1g rna, Dcaf5 rna, Hira rna, Ranbp2 rna, Kpnb1 rna, Mink1 rna, BC025446 rna, 1700019G17Rik rna, Ddx17 rna, Taar9 rna, Pgf rna, Mapk8ip2 rna, Rps2 rna, Slc25a4 rna, Chid1 rna, Slc25a1 rna, Pycrl rna, Tmprss3 rna, Gm6460 rna, Draxin rna, Tnxb rna, Fus rna, Rangap1 rna, Stk17b rna, Gtpbp6 rna, Fgfr4 rna, Miox rna, 2310061C15Rik rna, Tnrc6c rna, Nlrc5 rna, Epn1 rna, Dlst rna, Neu1 rna, Asb13 rna, Rere rna, Luc7l2 rna, Srsf1 rna, Ccnc rna, Ebf4 rna, Chd4 rna, Mknk2 rna, Hadh rna, Scarf2 rna, 2310036O22Rik rna, Acsf2 rna, Cxcr4 rna, Ddi2 rna, Mtch2 rna, Zfp692 rna, Ifngr2 rna, March6 rna, Rundc3a rna, Snhg3 rna, Kpna2 rna, Sox15 rna, BC005537 rna, Hdac10 rna, Pcsk7 rna, Npm3 rna, Pfkl rna, Gabarap rna, Serpina10 rna, Ddx51 rna, Sdk2 rna, Csnk1g2 rna, Pi4ka rna, Rnf115 rna, Sumo3 rna, Gnpat rna, Masp2 rna, Tbrg4 rna, Vamp2 rna, Sdf2l1 rna, Alg9 rna, Cth rna, Parvg rna, Tssk5 rna, Sh3rf1 rna, Zranb2 rna, Sec24c rna, Recql5 rna, Psmd6 rna, Parl rna, Rsl24d1 rna, Rnf5 rna, Mdn1 rna, Rab4b rna, Rexo1 rna, Thumpd3 rna, Atp13a2 rna, Pou2af1 rna, Timm23 rna, Chd3 rna, Tmbim6 rna, Ifrd2 rna, Srsf5 rna, Gnas rna, Smg5 rna, Hnrnpab rna, Mal rna, Pex19 rna, Srpr rna, Rnf4 rna, Olfr1163 rna, Traf2 rna, Bap1 rna, Aspa rna, Shisa5 rna, Acaca rna, Ddx50 rna, Olfr684 rna, Rbx1 rna, Coq6 rna, Dtnb rna, Eif4g1 rna, Morc2a rna, Opn5 rna, Anapc2 rna, Lrrc33 rna, Rabggtb rna, Pdia6 rna, Tcf3 rna, Glt8d1 rna, Wdr61 rna, Inhbb rna, Adnp2 rna, Ilf3 rna, Ubp1 rna, Ranbp3 rna, R3hdm1 rna, Mcm7 rna, Xrn2 rna, Hiat1 rna, Mcm4 rna, Pa2g4 rna, P2rx4 rna, Dand5 rna, Slc29a1 rna, Elovl1 rna, Ccna2 rna, Rbm38 rna, Dtymk rna, Appbp2 rna, ORF61 rna, Mef2d rna, Mkrn1 rna, Tkt rna, Ddx49 rna, Dgkz rna, Amy1 rna, Nat10 rna, Ankzf1 rna, Cabin1 rna, Ptp4a2 rna, Lactb2 rna, Pml rna, Imp3 rna, Polr2d rna, Bst2 rna, Emd rna, 2010204K13Rik rna, D4Wsu53e rna, Lrrc71 rna, Rcl1 rna, Arhgap23 rna, Ahcy rna, Bhlhe40 rna, Cyb5r1 rna, Bag3 rna, Ivns1abp rna, Lphn1 rna, Ak2 rna, Spcs3 rna, Tug1 rna, Nedd8 rna, B4galt1 rna, Pitpnm2 rna, 2410001C21Rik rna, Actc1 rna, Rasal1 rna, Rnf123 rna, TDPOZ1 rna, 1300001I01Rik rna, Xrcc6bp1 rna, Rer1 rna, Cyb5b rna, Pcnp rna, Stmn1 rna, Nup62 rna, Gna11 rna, Ncapd2 rna, Dpp7 rna, Vipas39 rna, Arfgap1 rna, Cd72 rna, Mll2 rna, Klhdc2 rna, Mll3 rna, Rmnd1 rna, 2810008D09Rik rna, Wdr77 rna, Slc35c2 rna, Tlk2 rna, Pdcd6 rna, Irf3 rna, Rgl2 rna, Rrnad1 rna, Clk1 rna, BC005624 rna, Zcchc17 rna, Fermt3 rna, Dync1li1 rna, Ing4 rna, Ace rna, Mettl22 rna, Tef rna, Dnaja3 rna, Pafah1b3 rna, Pdcd11 rna, Atp2a1 rna, Sall1 rna, Ctsa rna, Atg4d rna, Rbm6 rna, Slc25a12 rna, Psmb7 rna, Dctn2 rna, Ino80 rna, Chtop rna, Fbxl3 rna, Bmi1 rna, Csnk1d rna, Arl1 rna, Clcn4-2 rna, Tuba3a rna, Oxct1 rna, Trim25 rna, Tbc1d23 rna, Pnp rna, Mbtd1 rna, Trim11 rna, Akt3 rna, Kif1c rna, Prpsap1 rna, Smap2 rna, Larp1 rna, Olfr456 rna, Supt4h1 rna, Spata2 rna, Uhrf1bp1l rna, Sae1 rna). rna immunoprecipitation, B cell, spleen, PMID 23553835